Glycerophospholipid metabolism in Escherichia coli (strain SE11)

Class: Membrane lipid metabolism

Member: Glycerol-3-phosphate dehydrogenase [NAD(P)+], gene gpsA (ECSE_3890), UniProt B6I3I7, EC 1.1.1.94
  dihydroxyacetone phosphate + NADH + H(+) => sn-glycerol 3-phosphate + NAD(+) [RHEA:11092]
  dihydroxyacetone phosphate + NADPH + H(+) => sn-glycerol 3-phosphate + NADP(+) [RHEA:11096]
  Location: Cytoplasm
  Function: Catalyzes the reduction of the glycolytic intermediate dihydroxyacetone phosphate (DHAP) to sn-glycerol 3-phosphate (G3P), the key precursor for phospholipid synthesis.
  Evidence for the pathway: by sequence model
